CLRN1 (Homo sapiens): relations recorded in Comparative Toxicogenomics Database
Gene-to-gene relations here were derived automatically, often by joining two papers through a shared chemical. They need not mean that one gene acts on the other.

CLRN1 is affected by CGP 52608 [PMID 28238834]; Resveratrol [PMID 23557933]; belinostat [PMID 27188386]; benzo[a]pyrene [PMID 27901495]; bisphenol A [PMID 31601247]; vorinostat [PMID 27188386].
CLRN1 is in a complex with RORA.